Reaction: H2O + Aztreonam <-> Substituted beta-amino acid (SABIO-RK)

Citrobacter diversus: beta-lactamase (EC 3.5.2.6).
  H2O + Aztreonam => Substituted beta-amino acid; rate law Michaelis-Menten; pH 7.2, 30 °C; Km(Aztreonam) 4.2e-06 ± 5e-07 M
  H2O + Aztreonam => Substituted beta-amino acid; rate law Michaelis-Menten; pH 7.2, 30 °C; Km(Aztreonam) 6.7e-06 ± 7e-07 M
Enterobacter cloacae: beta-lactamase (EC 3.5.2.6).
  H2O + Aztreonam => Substituted beta-amino acid; rate law Michaelis-Menten; recombinant; pH 7, 30 °C; kcat 0 to 0.0002 s^-1
Enterobacter cloacae: beta-lactamase (EC 3.5.2.6), nmcA (P52663). Source: A kinetic study of NMC-A beta-lactamase, an Ambler class A carbapenemase also hydrolyzing cephamycins (PMID 8807798).
  H2O + Aztreonam => Substituted beta-amino acid; recombinant; pH 7, 37 °C; kcat/Km(Aztreonam) 5.6 M^-1 s^-1, Km(Aztreonam) 0.000125 M, kcat 707 s^-1
Escherichia coli: beta-lactamase (EC 3.5.2.6).
  Aztreonam + H2O => Substituted beta-amino acid; recombinant; kcat/Km(Aztreonam) 3e+05 M^-1 s^-1, kcat 38 ± 5 s^-1, Km(Aztreonam) 0.00013 ± 1.5e-05 M
  Aztreonam + H2O => Substituted beta-amino acid; recombinant; Km(Aztreonam) 5.1e-05 ± 7e-06 M, kcat/Km(Aztreonam) 4e+05 M^-1 s^-1, kcat 22 ± 3 s^-1
  H2O + Aztreonam => Substituted beta-amino acid; recombinant; kcat/Km(Aztreonam) 1500 M^-1 s^-1, Km(Aztreonam) 0.00045 ± 4.2e-05 M, kcat 0.7 ± 0.1 s^-1
  H2O + Aztreonam => Substituted beta-amino acid; recombinant; kcat/Km(Aztreonam) 8000 M^-1 s^-1, kcat 2 ± 0.4 s^-1, Km(Aztreonam) 0.000247 ± 2.1e-05 M
  Aztreonam + H2O => Substituted beta-amino acid; rate law Michaelis-Menten; recombinant; pH 7, 22 °C; kcat/Km(Aztreonam) 740 ± 300 M^-1 s^-1, kcat 0.4 ± 0.1 s^-1, Km(Aztreonam) 0.00055 ± 0.0002 M, concentration(Aztreonam) 0.0002 to 0.0005 M
Escherichia coli: beta-lactamase (EC 3.5.2.6), ampC (P00811). Source: Catalytic mechanism of active-site serine beta-lactamases: role of the conserved hydroxy group of the Lys-Thr(Ser)-Gly triad (PMID 8042993).
  Aztreonam + H2O => Substituted beta-amino acid
  Aztreonam + H2O => Substituted beta-amino acid; unknown(Aztreonam) 4.1e+05 ± 1e+04 M^-1 s^-1, rate const. 0.0024 ± 0.0002 s^-1
Escherichia coli: beta-lactamase (EC 3.5.2.6), bla (P62593). Source: Effects on substrate profile by mutational substitutions at positions 164 and 179 of the class A TEM(pUC19) beta-lactamase from Escherichia coli (PMID 10438473).
  H2O + Aztreonam => Substituted beta-amino acid
  values for mutant TEMpUC19 D179G, pH 7.0, 22.0 °C: Km(Aztreonam) 0.00034 M, kcat(Aztreonam) 0.06 s^-1, kcat/Km(Aztreonam) 180 M^-1 s^-1
  values for mutant TEMpUC19 D179N, pH 7.0, 22.0 °C: Km(Aztreonam) 0.00022 M, kcat(Aztreonam) 0.06 s^-1, kcat/Km(Aztreonam) 250 M^-1 s^-1
  values for mutant TEMpUC19 R164S, pH 7.0, 22.0 °C: Km(Aztreonam) 0.000635 M, kcat(Aztreonam) 1.5 s^-1, kcat/Km(Aztreonam) 2400 M^-1 s^-1
  values for mutant TEMpUC19 R164N, pH 7.0, 22.0 °C: Km(Aztreonam) 0.00054 M, kcat(Aztreonam) 6.7 s^-1, kcat/Km(Aztreonam) 1.2e+04 M^-1 s^-1
  values for wildtype TEMpUC19, pH 7.0, 22.0 °C: Km(Aztreonam) 0.00055 M, kcat(Aztreonam) 0.4 s^-1, kcat/Km(Aztreonam) 740 M^-1 s^-1
Escherichia coli: beta-lactamase (EC 3.5.2.6), TEM-1 (Q6SJ61). Source: Catalytic mechanism of active-site serine beta-lactamases: role of the conserved hydroxy group of the Lys-Thr(Ser)-Gly triad (PMID 8042993).
  H2O + Aztreonam => Substituted beta-amino acid
  Aztreonam + H2O => Substituted beta-amino acid; rate law Michaelis-Menten; recombinant; kcat 1 ± 0.1 s^-1, kcat/Km(Aztreonam) 670 ± 110 M^-1 s^-1, Km(Aztreonam) 0.0015 ± 0.0002 M
Escherichia coli: beta-lactamase (EC 3.5.2.6), bla (Q8KSA6). Source: Molecular and kinetic comparison of the novel extended-spectrum beta-lactamases CTX-M-25 and CTX-M-26 (PMID 15561863).
  Aztreonam + H2O => Substituted beta-amino acid; recombinant; pH 7, 37 °C; Km(Aztreonam) 0.00012 M, kcat/Km(Aztreonam) 7e+05 M^-1 s^-1, kcat 84 s^-1
Escherichia coli: beta-lactamase (EC 3.5.2.6), bla (Q9S169). Source: A new SHV-derived extended-spectrum beta-lactamase (SHV-24) that hydrolyzes ceftazidime through a single-amino-acid substitution (D179G) in the -loop (PMID 10817740).
  Aztreonam + H2O => Substituted beta-amino acid; recombinant; pH 7, 30 °C; Vmax/Km(Aztreonam) 2.45e-05 s^-1, Vmax 1.225e-08 M s^-1, Km(Aztreonam) 0.0005 M
Klebsiella pneumoniae: beta-lactamase (EC 3.5.2.6), blaCTX-M-26 (Q8GD10). Source: Molecular and kinetic comparison of the novel extended-spectrum beta-lactamases CTX-M-25 and CTX-M-26 (PMID 15561863).
  H2O + Aztreonam => Substituted beta-amino acid; recombinant; pH 7, 37 °C; kcat 100 s^-1, Km(Aztreonam) 0.00013 M, kcat/Km(Aztreonam) 7.8e+05 M^-1 s^-1
Nocardia farcinica: beta-lactamase (EC 3.5.2.6), bla (Q5YXD6). Source: Biochemical-genetic analysis and distribution of FAR-1, a class A beta-lactamase from Nocardia farcinica (PMID 10390216).
  H2O + Aztreonam => Substituted beta-amino acid; recombinant; pH 7, 30 °C; kcat 13.2 s^-1, Km(Aztreonam) 0.0004 M, kcat/Km(Aztreonam) 2e-08 M s^-1
Proteus mirabilis: beta-lactamase (EC 3.5.2.6), Q9F0F5. Source: Characterization of a new extended-spectrum beta-lactamase (TEM-87) isolated in Proteus mirabilis during an Italian survey (PMID 11850290).
  Aztreonam + H2O => Substituted beta-amino acid; rate law Michaelis-Menten; recombinant; pH 7, 30 °C; kcat/Km(Aztreonam) 1.1e+05 M^-1 s^-1, Km(Aztreonam) 5e-05 M, kcat 5.3 s^-1
Providencia stuartii: beta-lactamase (EC 3.5.2.6), bla TEM-60 (O68473). Source: Biochemical characterization of laboratory mutants of extended-spectrum beta-lactamase TEM-60 (PMID 15328132).
  H2O + Aztreonam => Substituted beta-amino acid
  Aztreonam + H2O => Substituted beta-amino acid
  values for mutant P51L, pH 7.0, 30.0 °C: Km(Aztreonam) 0.00066 M, kcat(Aztreonam) 17 s^-1, kcat/Km(Aztreonam) 2.6e+04 M^-1 s^-1
  values for mutant S164R, pH 7.0, 30.0 °C: Km(Aztreonam) 0.00166 M, kcat(Aztreonam) 150 s^-1, kcat/Km(Aztreonam) 9e+04 M^-1 s^-1
Providencia stuartii: beta-lactamase (EC 3.5.2.6), bla TEM-60 (O68473). Source: Ceftazidime and aztreonam resistance in Providencia stuartii: characterization of a natural TEM-derived extended-spectrum beta-lactamase, TEM-60 (PMID 9624494).
  Aztreonam + H2O => Substituted beta-amino acid; rate law Michaelis-Menten; recombinant; Km(Aztreonam) 5.5e-05 M, kcat/Km(Aztreonam) 1.6e+05 M^-1 s^-1, kcat 9 s^-1
Pseudomonas aeruginosa: beta-lactamase (EC 3.5.2.6).
  H2O + Aztreonam => Substituted beta-amino acid; rate law Michaelis-Menten; recombinant; pH 7, 30 °C; kcat/Km(Aztreonam) 9.73e+04 ± 8700 M^-1 s^-1, kcat 4.3 ± 0.15 s^-1, Km(Aztreonam) 4.42e-05 ± 5.4e-06 M
Pseudomonas aeruginosa: beta-lactamase (EC 3.5.2.6), bla(BEL1) (Q3SAW3). Source: BEL-1, a novel clavulanic acid-inhibited extended-spectrum beta-lactamase, and the class 1 integron In120 in Pseudomonas aeruginosa (PMID 16127048).
  H2O + Aztreonam => Substituted beta-amino acid; recombinant; pH 7, 30 °C; kcat/Km(Aztreonam) 1e+05 M^-1 s^-1, kcat 10 s^-1, Km(Aztreonam) 0.0001 M
Serratia fonticola: beta-lactamase (EC 3.5.2.6), P80545. Source: Characterization and amino acid sequence analysis of a new oxyimino cephalosporin-hydrolyzing class A beta-lactamase from Serratia fonticola CUV (PMID 9300809).
  Aztreonam + H2O => Substituted beta-amino acid; rate law Michaelis-Menten; recombinant; pH 7, 37 °C; kcat 38 s^-1, kcat/Km(Aztreonam) 9.3e+05 M^-1 s^-1, Km(Aztreonam) 4.1e-05 M
Serratia marcescens: beta-lactamase (EC 3.5.2.6), P52699. Source: Molecular characterization of an enterobacterial metallo beta-lactamase found in a clinical isolate of Serratia marcescens that shows imipenem resistance (PMID 8141584).
  H2O + Aztreonam => Substituted beta-amino acid; cofactor Zn2+; rate law Michaelis-Menten; recombinant; pH 7, 30 °C; Km(Aztreonam) 3.97e-06 M, concentration(Zn2+) 0.0001 M
Shewanella frigidimarina: beta-lactamase (EC 3.5.2.6), bla (Q53BU0). Source: Genetic and biochemical characterization of the chromosome-encoded class B beta-lactamases from Shewanella livingstonensis (SLB-1) and Shewanella frigidimarina (SFB-1) (PMID 15772146).
  Aztreonam + H2O => Substituted beta-amino acid; rate law Michaelis-Menten; recombinant; pH 7, 30 °C; Km(Aztreonam) 0.006 M